A drug

Properties
  Formula: C26H25N2O6S. Na
  Exact mass: 516.1331
  Mol weight: 516.54

Efficacy
  Antibacterial, Cell wall biosynthesis inhibitor

Targets
  penicillin binding protein

Pathways of the targets
  Peptidoglycan biosynthesis (ko00550)

Class
  Antibacterial
  DG01710  beta-Lactam antibiotic
  DG01713  Penicillin skeleton group
  DG01480  Penicillin
  DG01780  Extended spectrum penicillin

This drug is Carbenicillin indanyl sodium (USP).
KEGG drug D01283
Also called: Carindacillin sodium (JAN); Geocillin (TN)

Classification
  Anatomical Therapeutic Chemical (ATC) classification > J ANTIINFECTIVES FOR SYSTEMIC USE > J01 ANTIBACTERIALS FOR SYSTEMIC USE > J01C BETA-LACTAM ANTIBACTERIALS, PENICILLINS > J01CA Penicillins with extended spectrum > J01CA05 Carindacillin
  Drug groups > Antibacterial > DG01710  beta-Lactam antibiotic > DG01713  Penicillin skeleton group > DG01480  Penicillin > DG00521  Carindacillin
  Drug groups > Antibacterial > DG01780  Extended spectrum penicillin > DG00521  Carindacillin
  Antimicrobials > Antibacterials > Cell wall biosynthesis inhibitor, beta-lactam > Extended spectrum penicillin

Comment
  Same as: C12712
  ATC code: J01CA05
  Chemical structure group: DG00521

Cross-references
  CAS: 26605-69-6
  PubChem: 7848346
  ChEBI: 31358
  LigandBox: D01283
  J-GLOBAL: J9.800K
